RECK: pathway-derived functional interactions
Reactome functional interaction network. Organism: Homo sapiens.

- RECK inhibits (-) [inhibition] TIMP2.
- RECK inhibits (-) and is acted on by [activation, inhibition] MMP14.
- RECK is acted on by [catalysis] GPLD1.